Gut and tissue-associated microbiome as a metabolic organ with systemic influence
The intricate interplay of microbial metabolomics and carcinogenesis: a spotlight on mechanistic pathways, clinical implications and methodological challenges. Mostafa Eysha, et al. Front Cell Infect Microbiol. 2026 May 29;16(NA). PMC13259796, F1

Gut and tissue-associated microbiome as a metabolic organ with systemic influence. The gut and tissue-associated microbiome functions as a metabolic organ that produces bioactive metabolites, including short-chain fatty acids (SCFAs), amino acids, bile acids, and polyamines. These metabolites enter the systemic circulation, are processed by the liver, and subsequently influence the tumor microenvironment. Circulating metabolites also reach peripheral tissues, where similar microbial-derived metabolites are present locally. Together, this bidirectional pathway highlights the systemic metabolic influence of the microbiome across organs and tissues
